Organism: Homo sapiens
Source: DisGeNet, disease

Members (2):
1. TUBB4A, UFM1

Category: Leukodystrophy, Hypomyelinating, 6